7,8-dihydroneopterin triphosphate biosynthesis in Nitratidesulfovibrio vulgaris (strain DSM 19637 / Miyazaki F) (Desulfovibrio vulgaris)

Class: Cofactor biosynthesis

Sub-pathway: 7,8-dihydroneopterin triphosphate from GTP
Step 1 of 1: GTP cyclohydrolase FolE2, gene folE2 (DvMF_1321), UniProt B8DLK8, EC 3.5.4.16
  GTP + H2O = 7,8-dihydroneopterin 3'-triphosphate + formate + H(+) [RHEA:17473]
  Function: Converts GTP to 7,8-dihydroneopterin triphosphate.
  Evidence for the pathway: by sequence model
